KPNA5
Organism: Homo sapiens
Identifier: O15131
Protein name: Importin subunit alpha-6

Regulation collected from pathway and interaction resources:
AR (Androgen receptor) regulates transcription of KPNA5 [HTRIdb; PMID 20610535]
Binding partners, no direction known: ANP32A [HPRD, SPIKE; PMID 16713569]; ANP32B [HuRI, IntAct; PMID 25416956, 31515488, 32296183]; BRMS1 [HPRD, SPIKE; PMID 16919237, 17145710]; CDKN1B [HINT, HPRD, IntAct, SPIKE; PMID 15057270, 22770219, 17145710]; NMNAT1 [HuRI, SPIKE; PMID 16713569]; NUP50 [HINT, HuRI, IntAct; PMID 33961781, 25416956, 31515488, 32296183]; SPOPL [HINT, IntAct; PMID 33961781, 25416956, 31515488]

Intercellular roles and location: intracellular